acetyl-CoA:tropine O-acetyltransferase
KEGG reaction R06735

## Equation
Acetyl-CoA + Tropine <=> CoA + Acetyltropine

## Compounds
  CoA (C00010, C21H36N7O16P3S)
  Acetyl-CoA (C00024, C23H38N7O17P3S)
  Tropine (C00729, C8H15NO)
  Acetyltropine (C12452, C10H17NO2)

## Substrate-product pairs
  CoA / Acetyl-CoA (RC00004)
  Tropine / Acetyltropine (RC00055)

## Pathways
  Tropane, piperidine and pyridine alkaloid biosynthesis (map00960)

## Enzymes
  tropine acyltransferase (EC 2.3.1.185)

## Comment
  tropine: acyl-CoA acyl transferase
